# Fgf11
Organism: Mus musculus
Protein name: Fibroblast growth factor 11

Receptors in cell-cell communication lists:
- Fgfr1 (Fibroblast growth factor receptor 1): listed by Cain 2020, CellTalkDB, Ding 2016, LIANA mouse consensus, NicheNet v1, OmniPath ligrecextra, Skelly 2018; PMID 16597617
- Fgfr2 (Fibroblast growth factor receptor 2): listed by Cain 2020, CellTalkDB, Ding 2016, LIANA mouse consensus, NicheNet v1, Skelly 2018; PMID 16597617
- Fgfr3 (Fibroblast growth factor receptor 3): listed by Cain 2020, CellTalkDB, Ding 2016, NicheNet v1, Skelly 2018; PMID 16597617
- Fgfr4 (Fibroblast growth factor receptor 4): listed by Cain 2020, CellTalkDB, NicheNet v1, Skelly 2018; PMID 16597617
- A0A0J9YUX1: listed by OmniPath ligrecextra; PMID 16597617
- A0A0R4IZY3: listed by OmniPath ligrecextra; PMID 16597617
- E9QK53: listed by OmniPath ligrecextra; PMID 16597617